Tubulin alpha chain-like 3 (gene TUBAL3, UniProt A6NHL2, HMDBP08600, locus 10p15.1)

Organism: Homo sapiens
EC: 3.6.5.-
Location: Cytoplasmic
General function: Involved in structural molecule activity
Specific function: Tubulin is the major constituent of microtubules. It binds two moles of GTP, one at an exchangeable site on the beta chain and one at a non-exchangeable site on the alpha-chain
Domains: Tubulin (PF00091), Tubulin_C (PF03953)

Associated metabolites
Guanosine triphosphate

Gene Ontology
Component: microtubule; macromolecular complex; protein complex
Function: guanyl nucleotide binding; gtpase activity; structural molecule activity; gtp binding; guanyl ribonucleotide binding; binding; nucleoside-triphosphatase activity; purine nucleotide binding; pyrophosphatase activity; hydrolase activity, acting on acid anhydrides, in phosphorus-containing anhydrides; hydrolase activity, acting on acid anhydrides; hydrolase activity; catalytic activity; nucleotide binding
Process: protein complex assembly; cellular process; cellular component organization or biogenesis; cellular component organization; cellular component assembly; macromolecular complex assembly; cellular protein complex assembly; microtubule-based process; microtubule-based movement; protein polymerization

References
PMID 14702039, PMID 15489334, PMID 19608861, PMID 17924679, PMID 15164054